Organism: Burkholderia mallei ATCC 23344
Source: RegPrecise 3
Regulator type: Transcription factor
Regulation mode: activator
Size: 1 genes in 1 operons
Method: comparative genomics reconstruction; positions are relative to the first gene's start codon

Regulated operons:
Operon cadA
  Site: ACCTTGTAGTGACTACAAGGT at -414 (score 6.4)
  cadA (BMA2976): Lead, cadmium, zinc and mercury transporting ATPase (EC 3.6.3.3)

Regulon: CadR-PbrR regulon
Biological process: Lead resistance; Cadmium resistance
Effector: Lead ion, (Pb2+); Cadmium, ion (Cd2+)
Regulator family: MerR
Regulator locus tag: BMA2975
Regulog: CadR-PbrR - Burkholderia
